Pathway figure: A path from H2 and CO2 to nucleic acid bases (adapted from figs
Paper: Catalysts, autocatalysis and the origin of metabolism. Martina Preiner, et al. Interface Focus. 2019 Dec 6;9(6):20190072. PMC6802133, F2
Automatic matches of the figure's words to Homo sapiens gene names (unchecked): SLTM, THRA, THRB

Caption: A path from H2 and CO2 to nucleic acid bases (adapted from figs. 3, 4 and 6 of []. (a) The lower portion of the panel shows the biosynthesis of carbon backbones in microbes that use the acetyl-CoA pathway and the incomplete (horseshoe) reverse citric acid cycle. Reductive steps of CO2 fixation are indicated as H2-dependent, though reduced ferredoxin or NAD(P)H are the reductants in metabolism. The first four 2-oxoacids to arise via the route shown, and, if reductively aminated, generate Ala, Asp, Glu and Gly (upper portion of the panel). Muchowska et al. [] showed that pyruvate, oxaloacetate, 2-oxoglutarate and glyoxylate are readily reduced to the corresponding amino acids by hydroxylamine under mild conditions in the presence of native iron. Asp is the starting point for biosynthesis of five other canonical amino acids and pyrrolysine, Glu is the starting point for synthesis of Gln, Arg and Pro. (b) Asp and Gly are central to pyrimidine and purine biosynthesis, respectively (modified from fig. 4 of []). The involvement of CO2 in purine and pyrimidine synthesis is noteworthy, as is the involvement of folate-bound C1 intermediates of the acetyl-CoA pathway in purine synthesis, which are replaced by the simpler intermediate formyl phosphate in methanogens. This suggests the possibility of a small prebiotic biochemical network linking CO2 reduction to nucleic acid base synthesis. (Online version in colour.)
